GntR regulon
Bacillus licheniformis DSM 13, RegPrecise 3

Biological process: Gluconate utilization
Effector: D-gluconate; D-glucono-delta-lactone
Regulator family: GntR/Others
Regulator locus tag: BLi04286
Regulog: GntR - Bacillales
Regulator type: Transcription factor
Regulation mode: repressor
Size: 4 genes in 1 operons
Method: comparative genomics reconstruction; positions are relative to the first gene's start codon

Regulated operons:
Operon gntR-gntK-gntP-gntZ
  Site: ATACTTGTATACAAGTAT at -44 (score 7.3)
  gntR (BLi04286): Transcriptional repressor of gluconate utilization, GntR family
  gntK (BLi04287): Gluconokinase (EC 2.7.1.12)
  gntP (BLi04288): H+:gluconate symporter
  gntZ (BLi04289): 6-phosphogluconate dehydrogenase, decarboxylating (EC 1.1.1.44)
